CellML model, repository ModelEngineering/ExplorerSB: Model Status

Publication: PMID 16339882

This CellML model is able to run in PCEnv and COR to reproduce published results in the original paper. The units in this model have also been checked and curated.
ABSTRACT: We propose a mathematical model for mitochondria-dependent apoptosis, in which kinetic cooperativity in formation of the apoptosome is a key element ensuring bistability. We examine the role of Bax and Bcl-2 synthesis and degradation rates, as well as the number of mitochondrial permeability transition pores (MPTPs), on the cell response to apoptotic stimuli. Our analysis suggests that cooperative apoptosome formation is a mechanism for inducing bistability, much more robust than that induced by other mechanisms, such as inhibition of caspase-3 by the inhibitor of apoptosis (IAP). Simulations predict a pathological state in which cells will exhibit a monostable cell survival if Bax degradation rate is above a threshold value, or if Bax expression rate is below a threshold value. Otherwise, cell death or survival occur depending on initial caspase-3 levels. We show that high expression rates of Bcl-2 can counteract the effects of Bax. Our simulations also demonstrate a monostable (pathological) apoptotic response if the number of MPTPs exceeds a threshold value. This study supports our contention, based on mathematical modeling, that cooperativity in apoptosome formation is critically important for determining the healthy responses to apoptotic stimuli, and helps define the roles of Bax, Bcl-2, and MPTP vis-a-vis apoptosome formation.
The original paper is cited below:
Bistability in Apoptosis: Roles of Bax, Bcl-2 and Mitochondrial Permeability Transition Pores. E.Z. Bagci, Y. Vodovotz, T.R. Billiar et al, 2006, Biophysical Journal, 90, 1546-1559. PubMed ID: 16339882

Component Casp8
  values: Casp8 = 0 micromolar, Casp8Bid = 0 micromolar
  J_f0 = k_f0 * Casp8Bid
  J_Casp8 = (-u) * Casp8
  J_0 = k_10 * Casp8 * Bid - k_00 * Casp8Bid
  d(Casp8)/dtime = -J_0 + J_f0 + J_Casp8
  d(Casp8Bid)/dtime = J_0 - J_f0
Component Apaf_1
  values: Apaf_1 = 0.004 micromolar
  J_Apaf_1 = P_Apaf_1 - u * Apaf_1
  J_1 = k_11 * Cytc * Apaf_1 - k_01 * CytcApaf_1
  d(Apaf_1)/dtime = -J_1 + J_Apaf_1
Component CytcApaf_1
  values: CytcApaf_1 = 0 micromolar
  J_1b = k_11b * CytcApaf_1^p - k_01b * Apop
  d(CytcApaf_1)/dtime = J_1 - 7 * J_1b
Component Cytc
  values: Cytc = 0 micromolar
  J_Cytc = (-u) * Cytc
  d(Cytc)/dtime = J_14 - J_1 + J_Cytc
Component Cytc_mito
  values: Cytc_mito = 0.004 micromolar
  J_Cytc_mito = P_Cytc_mito - u * Cytc_mito
  J_14 = k14 * Bax_2 * Cytc_mito
  d(Cytc_mito)/dtime = -J_14 + J_Cytc_mito
Component Bax_2
  values: Bax_2 = 0 micromolar
  J_Bax_2 = (-u) * Bax_2
  d(Bax_2)/dtime = J_12b + J_Bax_2
Component tBid_mito
  values: tBid_mito = 0 micromolar
  J_tBid_mito = (-u) * tBid_mito
  J_12a = k12a * tBid_mito * Bax
  d(tBid_mito)/dtime = J_11 - J_12a + J_tBid_mito
Component tBid
  values: tBid = 0 micromolar
  J_11 = k11 * tBid
  J_tBid = (-u) * tBid
  d(tBid)/dtime = J_f0 + J_f8 - J_11 + J_12b + J_tBid
Component tBidBax
  values: tBidBax = 0 micromolar
  J_tBidBax = (-u) * tBidBax
  J_12b = k12b * tBidBax * Bax
  d(tBidBax)/dtime = J_12a - J_12b + J_tBidBax
Component Bax
  values: Bax = 0.004 micromolar
  P_Bax = P_oBax * (1 + p53^4 / (p53^4 + p53_thresh^4))
  J_Bax = P_Bax - u_Bax * Bax
  J_13 = k13 * Bcl_2 * Bax
  d(Bax)/dtime = -J_12a - J_12b - J_13 + J_Bax
Component Bcl_2
  values: Bcl_2 = 0.004 micromolar
  P_Bcl_2 = P_oBcl_2 * p53_thresh^4 / (p53^4 + p53_thresh^4)
  J_9 = k_19 * Casp3 * Bcl_2 - k_09 * Casp3Bcl_2
  J_Bcl_2 = P_Bcl_2 - u_Bcl_2 * Bcl_2
  d(Bcl_2)/dtime = -J_9 - J_13 + J_Bcl_2
Component Casp3Bcl_2
  values: Casp3Bcl_2 = 0 micromolar
  J_f9 = k_f9 * Casp3Bcl_2
  d(Casp3Bcl_2)/dtime = J_9 - J_f9
Component Casp3Bid
  values: Casp3Bid = 0 micromolar
  J_8 = k_18 * Casp3 * Bid - k_08 * Casp3Bid
  J_f8 = k_f8 * Casp3Bid
  d(Casp3Bid)/dtime = J_8 - J_f8
Component Bid
  values: Bid = 0.004 micromolar
  J_Bid = P_Bid - u * Bid
  d(Bid)/dtime = -J_0 - J_8 + J_Bid
Component Casp3
  values: Casp3 = 0 micromolar, Casp3IAP = 0 micromolar
  J_Casp3 = (-u) * Casp3
  J_7 = k_17 * Casp3 * IAP - k_07 * Casp3IAP
  d(Casp3IAP)/dtime = J_7
  d(Casp3)/dtime = J_f6 + J_f6b - J_7 - J_8 + J_f8 - J_9 + J_f9 + J_Casp3
Component Apop
  values: Apop = 0 micromolar
  d(Apop)/dtime = J_1b - J_2 + J_4b
Component Pro9
  values: Pro9 = 0.004 micromolar, ApopPro9 = 0 micromolar
  J_Pro9 = P_Pro9 - u * Pro9
  J_2 = k_12 * Apop * Pro9 - k_02 * ApopPro9
  J_3 = k_13 * ApopPro9 * Pro9 - k_03 * ApopPro9_2
  d(Pro9)/dtime = -J_2 - J_3 + J_Pro9
  d(ApopPro9)/dtime = J_2 - J_3
Component ApopPro9_2
  values: ApopPro9_2 = 0 micromolar
  J_f3 = k_f3 * ApopPro9_2
  d(ApopPro9_2)/dtime = J_3 - J_f3
Component ApopCasp9_2Pro3
  values: ApopCasp9_2Pro3 = 0 micromolar
  J_6b = k_16b * ApopCasp9_2 * Pro3 - k_06b * ApopCasp9_2Pro3
  J_f6b = k_f6b * ApopCasp9_2Pro3
  d(ApopCasp9_2Pro3)/dtime = J_6b - J_f6b
Component Casp9Pro3
  values: Casp9Pro3 = 0 micromolar
  J_f6 = k_f6 * Casp9Pro3
  d(Casp9Pro3)/dtime = J_6 - J_f6
Component Pro3
  values: Pro3 = 0.004 micromolar
  J_6 = k_16 * Casp9 * Pro3 - k_06 * Casp9Pro3
  J_Pro3 = P_Pro3 - u * Pro3
  d(Pro3)/dtime = -J_6 - J_6b + J_Pro3
Component IAP
  values: IAP = 0.004 micromolar, Casp9IAP = 0 micromolar, ApopCasp9IAP = 0 micromolar, ApopCasp9_2IAP = 0 micromolar
  J_5 = k_15 * Casp9 * IAP - k_05 * Casp9IAP
  J_5b = k_15b * ApopCasp9 * IAP - k_05b * ApopCasp9IAP
  J_5c = k_15c * ApopCasp9_2 * IAP - k_05c * ApopCasp9_2IAP
  J_IAP = P_IAP - u * IAP
  d(Casp9IAP)/dtime = J_5
  d(ApopCasp9IAP)/dtime = J_5b
  d(ApopCasp9_2IAP)/dtime = J_5c
  d(IAP)/dtime = -J_5 - J_5b - J_5c - J_7 + J_IAP
Component ApopCasp9
  values: ApopCasp9 = 0 micromolar
  J_4 = k_14 * ApopCasp9_2 - k_04 * ApopCasp9 * Casp9
  J_4b = k_14b * ApopCasp9 - k_04b * Apop * Casp9
  d(ApopCasp9)/dtime = J_4 - J_4b - J_5b
Component Casp9
  values: Casp9 = 0 micromolar
  J_Casp9 = (-u) * Casp9
  d(Casp9)/dtime = J_4 + J_4b - J_5 - J_6 + J_f6 + J_Casp9
Component ApopCasp9_2
  values: ApopCasp9_2 = 0 micromolar
  d(ApopCasp9_2)/dtime = J_f3 - J_4 - J_5c - J_6b + J_f6b
Component model_constant
  values: k_10 = 10 second order rate constant, k_f0 = 0.1 first order rate constant, k_01 = 0.5 first order rate constant, k_01b = 0.5 first order rate constant, k_02 = 0.5 first order rate constant, k_03 = 0.5 first order rate constant, k_14 = 5 first order rate constant, k_14b = 5 first order rate constant, k_15 = 5 second order rate constant, k_15b = 5 second order rate constant, k_15c = 5 second order rate constant, k_16 = 10 second order rate constant, k_f6 = 0.001 first order rate constant, k_06b = 0.5 first order rate constant, k_17 = 5 second order rate constant, k_18 = 10 second order rate constant, k_f8 = 0.1 first order rate constant, k_09 = 0.5 first order rate constant, k11 = 10 first order rate constant, k12b = 10 second order rate constant, k14 = 10 second order rate constant, k_00 = 0.5 first order rate constant, k_11 = 5 second order rate constant, k_11b = 50000 rate, k_12 = 10 second order rate constant, k_13 = 10 second order rate constant, k_f3 = 0.1 first order rate constant, k_04 = 0.5 second order rate constant, k_04b = 0.5 second order rate constant, k_05 = 0.0035 first order rate constant, k_05b = 0.0035 first order rate constant, k_05c = 0.0035 first order rate constant, k_06 = 0.5 first order rate constant, k_16b = 10 second order rate constant, k_f6b = 0.1 first order rate constant, k_07 = 0.0035 first order rate constant, k_08 = 0.5 first order rate constant, k_19 = 10 second order rate constant, k_f9 = 0.1 first order rate constant, k12a = 10 second order rate constant, k13 = 10 second order rate constant, p53_thresh = 0.004 micromolar, u = 0.006 first order rate constant, u_Bax = 0.006 first order rate constant, u_Bcl_2 = 0.006 first order rate constant, P_Apaf_1 = 0.0003 flux, P_IAP = 3e-05 flux, P_Pro3 = 0.0003 flux, P_Pro9 = 0.0003 flux, P_Bid = 3e-05 flux, P_oBcl_2 = 8e-05 flux, P_oBax = 3e-05 flux, P_Cytc_mito = 0.0003 flux, p53 = 0.0066 micromolar, p = 4